PER2
Organism: Homo sapiens
Identifier: O15055
Protein name: Period circadian protein homolog 2

Regulation collected from pathway and interaction resources:
- CSNK1E (Casein kinase I isoform epsilon) inhibits (majority of sources) or activates PER2 [ELM, HINT, HPRD, HPRD-phos, HuRI, IntAct, Lit-BM-17, PhosphoNetworks, PhosphoPoint, PhosphoSite, SIGNOR, SPIKE, Wang, iPTMnet, phosphoELM; PMID 21324900, 16790549, 17218255, 23555304, 33961781, 11232563, 9349507, 32296183, 11475410, 24857656, 30425162, 15767683, 17525164, 17218251, 17145710]
- CSNK1D (Casein kinase I isoform delta) inhibits PER2 [ELM, HINT, HPRD, HuRI, IntAct, PhosphoPoint, PhosphoSite, SIGNOR, SPIKE, iPTMnet, phosphoELM; PMID 21324900, 21179498, 23555304, 33961781, 37207626, 15800623, 32296183, 16097765, 11165242, 30425162, 17218251, 19414593]
- BTRC+CUL1+SKP1 complex inhibits PER2 [SIGNOR, SPIKE; PMID 17876059, 17463251, 19106159]
- BTG3 (Protein BTG3) inhibits PER2 [SPIKE; PMID 21118894]
- MDM2 (E3 ubiquitin-protein ligase Mdm2) inhibits PER2 [SIGNOR; PMID 30425162]
- MECP2 (Methyl-CpG-binding protein 2) activates PER2 [SPIKE; PMID 21118894]
- NPAS2 (Neuronal PAS domain-containing protein 2) activates PER2 [SPIKE, Wang; PMID 19106159]
- PAIP2 (Polyadenylate-binding protein-interacting protein 2) inhibits PER2 [SPIKE; PMID 21118894]
- SIK3 (Serine/threonine-protein kinase SIK3) inhibits PER2 [SIGNOR; PMID 29227248]
- SIRT1 (NAD-dependent protein deacetylase sirtuin-1) inhibits PER2 [SPIKE; PMID 18662546]
- Signalling regulators without a cited paper, each activates PER2: BMAL1, CLOCK [Wang]
- Signalling regulators without a cited paper, each acts on PER2: CSNK2A1 [PhosphoSite]
- BMAL1 (Basic helix-loop-helix ARNT-like protein 1) induces transcription of PER2 [ARACNe-GTEx, ExTRI, GEREDB, KEGG, SIGNOR, TFe, TRRUST, DoRothEA confidence A; PMID 11441147, 11798163, 17660446, 19168071, 20215567, 20576619, 20852621, 21960634, 22039518, 22750052, 23469106, 23620290, 24051492]
- CLOCK (Circadian locomoter output cycles protein kaput) induces transcription of PER2 [ExTRI, JASPAR, KEGG, SIGNOR, TRRUST, DoRothEA confidence A; PMID 11798163, 14672706, 17660446, 19168071, 20852621, 21960634, 22750052, 23469106, 24051492, 24498074]
- NPAS2 (Neuronal PAS domain-containing protein 2) induces transcription of PER2 [ExTRI, GEREDB, KEGG, TRRUST, DoRothEA confidence A; PMID 11441147, 16636276, 17660446, 22039518]
- AR (Androgen receptor) regulates transcription of PER2 [HTRIdb; PMID 20610535]
- ATF2 (Cyclic AMP-dependent transcription factor ATF-2) induces transcription of PER2 [ExTRI, NTNU.Curated; PMID 17854385]
- BHLHE40 (Class E basic helix-loop-helix protein 40) represses transcription of PER2 [ExTRI, SIGNOR; PMID 14672706]
- CEBPA (CCAAT/enhancer-binding protein alpha) induces transcription of PER2 [ExTRI, KEGG, KEGG-MEDICUS, NTNU.Curated, PAZAR, SIGNOR, DoRothEA confidence A; PMID 22260161]
- CLOCK+NPAS2 complex induces transcription of PER2 [SIGNOR; PMID 20817722]
- CREB1 (Cyclic AMP-responsive element-binding protein 1) induces transcription of PER2 [ExTRI, NTNU.Curated; PMID 17854385]
- EGR1 (Early growth response protein 1) induces transcription of PER2 [ExTRI, NTNU.Curated, PAZAR, Pavlidis2021, DoRothEA confidence D; PMID 23816566]
- ELK1 (ETS domain-containing protein Elk-1) induces transcription of PER2 [ExTRI, NTNU.Curated; PMID 23816566]
- NR3C1 (Glucocorticoid receptor) induces transcription of PER2 [SIGNOR; PMID 19805059]
- Phosphorylation at Ser480 by CSNK1E [PhosphoSite, SIGNOR; PMID 30425162]; CSNK1D [SIGNOR; PMID 30425162]
- Phosphorylation at Ser662 by CSNK1E [HPRD, KEA, PhosphoSite, phosphoELM; PMID 11232563, 9349507, 11475410]; CSNK1D [HPRD, PhosphoSite, phosphoELM]
- Phosphorylation at Ser665 by CSNK1E [HPRD, KEA, PhosphoSite; PMID 17218255]; CSNK1D [HPRD, PhosphoSite]
- Phosphorylation at Ser668 by CSNK1E [HPRD, KEA, PhosphoSite; PMID 17218255]; CSNK1D [HPRD, PhosphoSite]
- Phosphorylation at Ser671 by CSNK1E [HPRD, KEA; PMID 17218255]
- Phosphorylation at Ser674 by CSNK1E [HPRD, KEA; PMID 17218255]
- Phosphorylation at Ser696 by CSNK2A1 [PhosphoSite]
- Phosphorylation at Ser700 by CSNK2A1 [PhosphoSite]
- Phosphorylation at Ser977 by CSNK1D [HPRD, KEA, PhosphoSite; PMID 16097765]
- Binding partners, no direction known: CRY1 [HINT, HPRD, Lit-BM-17, SPIKE, Wang; PMID 10428031, 10531061, 11533252, 23555304, 25103245, 30425162, 33961781, 25756610, 27834218]; CRY2 [HINT, HPRD, Lit-BM-17, Wang; PMID 10531061, 23555304, 33961781, 10428031]; PER1 [HINT, HPRD; PMID 33961781, 10848614, 11165242]; PPARA [SPIKE; PMID 20159955]; TP53 [HINT, Lit-BM-17; PMID 25103245, 27834218]

Intercellular roles and location: intracellular
SIGNOR pathways: Circadian clock